OptFlux repository model iAbaylyiV4: thiamine diphosphate biosynthesis II (Bacillus)
Organism: Acinetobacter baylyi ADP1
1 reaction and 1 gene.
The model file names no subsystems; reactions are grouped by the subsystem or pathway that their identifiers have in BiGG, VMH, KEGG or MetaCyc, so a group may be only a fragment of its pathway.

1. thiamine-phosphate kinase (THI-P-KIN-RXN)
   thiamine-phosphate + atp <-> thiamine-pyrophosphate + adp  (cytosol)
   Genes: thiL [ACIAD3573]